SNR35 (SGD:S000007299)
GO-CAM causal activity model. Organism: Saccharomyces cerevisiae S288C.

Annotated activities:
- SNR35 acts in snoRNA guided rRNA pseudouridine synthesis [match to sequence model: PMID 15306656]
- SNR35 has rRNA pseudouridylation guide activity [match to sequence model: PMID 15306656]
Other statements:
- SNR35 (located in nucleolus) [direct assay: PMID 7630735]
- SNR35 (part of box H/ACA snoRNP complex) [physical interaction: PMID 15923376]